MRPL45P2 (Homo sapiens): relations recorded in Comparative Toxicogenomics Database

MRPL45P2 is affected by acrylamide [PMID 32763439].